# Cobalamin - Cyanobacteria

Organism: Cyanobacteria
Source: RegPrecise 3
Regulator type: RNA regulatory element
Genomes: Synechococcus elongatus PCC 7942 (6 genes); Synechococcus sp. PCC 7002 (4 genes); Cyanothece sp. PCC 8801 (1 genes); Cyanothece sp. ATCC 51142 (3 genes); Prochlorococcus marinus str. MIT 9313 (1 genes); Synechococcus sp. WH 8102 (2 genes); Nostoc sp. PCC 7120 (13 genes); Thermosynechococcus elongatus BP-1 (2 genes); Gloeobacter violaceus PCC 7421 (3 genes); Synechococcus sp. JA-3-3Ab (6 genes); Cyanothece sp. PCC 7425 (2 genes)

Regulated gene orthologs, most conserved first:
- hupE (HupE-UreJ family cobalt transporter): 6 of 11 genomes (Synpcc7942_1373, PCC8801_2095, cce_0951, PMT0232, SYNW2127, Cyan7425_5052)
- btuB (Outer membrane vitamin B12 receptor BtuB): 4 of 11 genomes (SYNPCC7002_A0637, alr4028, glr1973, CYA_1108)
- cbiX (Sirohydrochlorin cobaltochelatase (EC 4.99.1.3)): 4 of 11 genomes (null, gll4193, CYA_2373, Cyan7425_1197)
- metE (5-methyltetrahydropteroyltriglutamate--homocysteine methyltransferase (EC 2.1.1.14)): 3 of 11 genomes (cce_4821, tlr1090, CYA_0167)
- cbiW (Putative ferredoxin): 3 of 11 genomes (alr4030, glr1974, CYA_1106)
- cbiL (Cobalt-precorrin-2 C20-methyltransferase (EC 2.1.1.130)): 2 of 11 genomes (Synpcc7942_1853, all0455)
- cbiGH (Cobalamin biosynthesis protein CbiG / Cobalt-precorrin-3b C17-methyltransferase): 2 of 11 genomes (Synpcc7942_1854, all0453)
- btuF1 (Vitamin B12 ABC transporter, B12-binding component BtuF1): 2 of 11 genomes (SYNPCC7002_A0635, alr4031)
- btuC1 (Vitamin B12 ABC transporter, permease component BtuC1): 2 of 11 genomes (SYNPCC7002_A0634, alr4032)
- cfrX (Predicted cobalamin biosynthesis-related protein): 2 of 11 genomes (alr4027, CYA_1107)
- cobG (Cobalamin biosynthesis protein CobG): 1 of 11 genomes (Synpcc7942_1851)
- cbiC (Cobalt-precorrin-8x methylmutase (EC 5.4.1.2)): 1 of 11 genomes (Synpcc7942_1852)
- cbiA (Cobyrinic acid A,C-diamide synthase): 1 of 11 genomes (Synpcc7942_1855)
- cpdA (Metallo-dependent phosphatases): 1 of 11 genomes (SYNPCC7002_A0636)
- som (Possible S-layer porin): 1 of 11 genomes (SYNW2128)
- btuD1 (Vitamin B12 ABC transporter, ATPase component BtuD1): 1 of 11 genomes (alr4033)
- cbiJ (Cobalt-precorrin-6x reductase (EC 1.3.1.54)): 1 of 11 genomes (all1780)
- cobG-cbiC (Cobalamin biosynthesis protein CobG / Cobalt-precorrin-8x methylmutase (EC 5.4.1.2)): 1 of 11 genomes (all0456)
- CYA_1105 (Hypothetical protein): 1 of 11 genomes (CYA_1105)

Biological process: Cobalamin biosynthesis
Effector: Adenosylcobalamin
Regulator family: RF00174
